Curated chemical-gene interactions, Comparative Toxicogenomics Database
Organism: Rattus norvegicus

The compound results in decreased activity of protein:
- Ache (PMID 8961166)

Effects on cell and tissue processes:
- the compound results in increased regulation of blood pressure, in Arteries (PMID 4052729)

Compound: Meptazinol (MeSH D008621)
